Reaction: L-arginine:glycine amidinotransferase
KEGG reaction R00565

Equation
L-Arginine + Glycine <=> L-Ornithine + Guanidinoacetate

Compounds
* Glycine (C00037, C2H5NO2)
* L-Arginine (C00062, C6H14N4O2)
* L-Ornithine (C00077, C5H12N2O2)
* Guanidinoacetate (C00581, C3H7N3O2)

Substrate-product pairs
* Glycine / Guanidinoacetate (RC00024)
* L-Arginine / L-Ornithine (RC00024)
* L-Arginine / Guanidinoacetate (RC02749)

Pathways
* Glycine, serine and threonine metabolism (map00260)
* Arginine and proline metabolism (map00330)
* Metabolic pathways (map01100)

Modules
* Creatine pathway (M00047)

Enzymes
* 2.6.3.1 oximinotransferase (EC 2.1.4.1)

Orthologs
* glycine amidinotransferase (GATM, K00613): human GATM

Cross-references
* RHEA: 13204
